Benzyl Sulfide degradation pathway (EAWAG Biocatalysis/Biodegradation Database)

Benzyl sulfide contains a thioether bond of the type found in bis(2-chloroethyl) sulfide. Bis(2-chloroethyl) sulfide, also known as Yperite or mustard gas, is the most produced and stored chemical weapon. It is highly cytotoxic and is a carcinogenic and mutagenic alkylating agent; benzyl sulfide has been used as a non-toxic model for its metabolism.
The microbial degradation of benzyl sulfide can be carried out by white-rot (Coriolous versicolor) and brown-rot (Tyromyces palustris) fungi (Itoh et al., 1997). The initial step may be the oxidative cleavage of the C-S bond to yield benzaldehyde and benzyl mercaptan. Benzaldyde can be reduced to benzyl alcohol or oxidized to benzoate. Benzyl mercaptan can be converted to benzyl disulfide in the presense or absence of fungi. Degradation of the disulfide to the mercaptan was observed in the presence of fungi. Benzaldehyde, benzyl alcohol, and benzoate follow the toluene pathway and are finally mineralized to CO2 and H2O. These and several other fungi can also oxide benzyl sulfide to the sulfoxide and the sulfone (Van Hamme et al., 2003), and this may be the primary aerobic route. The first oxidation step is catalyzed by extracellular enzymes such as laccase, but the second step is cytochrome P450 (unspecific monooxygenase) mediated. Rhodococcus sp. strain IGTS8 can perform these same two oxidations using a single sulfide/sulfoxide monooxygenase (Lei and Tu, 1996).

Reactions in order from the starting compound:
1. no enzyme named: Benzyl sulfide (C(SCc1ccccc1)c1ccccc1) + [O] => Benzaldehyde (O=Cc1ccccc1) + Benzyl mercaptan (SCc1ccccc1); rule bt0259: disubstituted Sulfide to Aldehyde + Sulfide; reference: Itoh N, Yoshida M, Miyamoto T, Ichinose H, Wariishi H, Tanaka H. FEBS Lett (1997) 412(2): 281-4.
2. DBT monooxygenase (EC 1.14.13.-): Benzyl sulfide (C(SCc1ccccc1)c1ccccc1) + O2 + NADH => Benzyl sulfoxide (O=S(Cc1ccccc1)Cc1ccccc1) + OH- + NAD+; rule bt0162: disubstituted Sulfide to disubstituted Sulfoxide; reference: Lei B, Tu SC. J Bacteriol (1996) 178(19): 5699-705.
3. laccase (EC 1.10.3.2): Benzyl sulfide (C(SCc1ccccc1)c1ccccc1) + 1/2 O2 => Benzyl sulfoxide (O=S(Cc1ccccc1)Cc1ccccc1); rule bt0162: disubstituted Sulfide to disubstituted Sulfoxide; reference: Van Hamme JD, Wong ET, Dettman H, Gray MR, Pickard MA. Appl Environ Microbiol (2003) 69(2): 1320-4.
4. no enzyme named: Benzyl mercaptan (SCc1ccccc1) => Benzyl disulfide (C(SSCc1ccccc1)c1ccccc1) + 2H+ + 2e-; reference: Itoh N, Yoshida M, Miyamoto T, Ichinose H, Wariishi H, Tanaka H. FEBS Lett (1997) 412(2): 281-4.
5. DBT monooxygenase (EC 1.14.13.-): Benzyl sulfoxide (O=S(Cc1ccccc1)Cc1ccccc1) + O2 + NADH => Benzyl sulfone (O=S(=O)(Cc1ccccc1)Cc1ccccc1) + OH- + NAD+; rule bt0193: di-[C,O]-substituted Sulfoxide to di-[C,O]-substituted Sulfone; reference: Lei B, Tu SC. J Bacteriol (1996) 178(19): 5699-705.
6. unspecific monooxygenase (EC 1.14.14.1): Benzyl sulfoxide (O=S(Cc1ccccc1)Cc1ccccc1) + reduced flavoprotein + O2 => Benzyl sulfone (O=S(=O)(Cc1ccccc1)Cc1ccccc1) + oxidized flavoprotein + H2O; rule bt0193: di-[C,O]-substituted Sulfoxide to di-[C,O]-substituted Sulfone; reference: Van Hamme JD, Wong ET, Dettman H, Gray MR, Pickard MA. Appl Environ Microbiol (2003) 69(2): 1320-4.
7. no enzyme named: Benzyl disulfide (C(SSCc1ccccc1)c1ccccc1) + 2H+ + 2e- => Benzyl mercaptan (SCc1ccccc1); rule bt0260: disubstituted Disulfide to two Thiols.

Text map:
               Benzyl sulfide                    Benzyl sulfide
            Coriolus versicolor                  Trametes trogii
            Tyromyces palustris                Tyromyces palustris
                                              Rhodococcus sp. IGTS8
                     |                             and others
                     |                                 |
                     | A                               | laccase or
                     |                                 | sulfide-sulfoxide
                     |                                 | monooxygenase
                     v                                 v
     Benzaldehyde    +    Benzyl mercaptan      Benzyl sulfoxide
          |                     | ^                    |
          |                     | |                    | unspecific monooxygenase or
          |                   B | | C                  | sulfide-sulfoxide
          |                     | |                    | monooxygenase
          |                     | |                    |
          v                     v |                    v
        to the            Benzyl disulfide       Benzyl sulfone
   Toluene pathway